CCT4 (SGD:S000002302)
GO-CAM causal activity model. Organism: Saccharomyces cerevisiae S288C.

Annotated activities:
- CCT4 has ATP-dependent protein folding chaperone [PMID 18272176]
- CCT4 acts in protein folding [PMID 16762366]
Other statements:
- CCT4 (active in cell periphery) [PMID 26101841]
- CCT4 (part of chaperonin-containing T-complex) [PMID 15704212]
- CCT4 (part of chaperonin-containing T-complex) [PMID 16762366]